Reactions and enzymes of one metabolic pathway
1. methane + NADPH + H+ + O2 = methanol + NADP+ + H2O
   enzyme: methane monooxygenase (soluble) (EC 1.14.13.25); alkane 1-monooxygenase (EC 1.14.15.3)
   note: NADH (see R01142); natural substrates
   ids: KEGG R01143; MetaCyc METHANE-MONOOXYGENASE-RXN; BRENDA BR40428
2. methane + NADH + H+ + O2 = methanol + NAD+ + H2O
   enzyme: butane monooxygenase (soluble) (EC 1.14.13.230); methane monooxygenase (soluble) (EC 1.14.13.25); methane monooxygenase (particulate) (EC 1.14.18.3)
   note: NADPH (see R01143); natural substrates
   ids: KEGG R01142; MetaCyc METHANE-MONOOXYGENASE-RXN_WOP; SABIO-RK 1383; BRENDA BR40428_WOP
3. 2 Nitric oxide <=> Nitrogen + Oxygen
   enzyme: no enzyme assigned
   note: natural substrates
   ids: MetaCyc RXN-11489
4. nitric oxide + H2O + oxidized c-type cytochrome = nitrite + reduced c-type cytochrome + H+
   enzyme: nitrite reductase (NO-forming) (EC 1.7.2.1)
   note: natural substrates, generic, protein
   ids: MetaCyc NITRITE-REDUCTASE-CYTOCHROME-RXN
Gene names in square brackets are Swiss-Prot proteins with that EC number.

Pathway: nitrite-dependent anaerobic methane oxidation (MetaCyc pathway; reactions matched in BKMS-react)